Pathway figure: Major cellular mechanisms controlling contraction in gastrointestinal smooth muscle cells
Paper: Regulation of gastrointestinal motility—insights from smooth muscle biology. Kenton M. Sanders, et al. Nat Rev Gastroenterol Hepatol. ;9(11):633-645. PMC4793911, Figure 2
Possible Homo sapiens genes, matched automatically to the figure's text: NACA2, GAA, GCA, RHOA

Caption: Major cellular mechanisms controlling contraction in gastrointestinal smooth muscle cells. Mechanisms leading to enhanced contraction are depicted in red, and pathways linked to decreased contraction are shown in blue. Ca2+ required for excitation–contraction coupling can enter cells through VDCC or NSCC. The open probability of VDCC is enhanced (circle with + sign) by depolarization caused by opening of NSCC and influx of Na+ or Ca2+. Openings of VDCC are decreased by a variety of K+ channels expressed by SMCs; most inhibitory agonists regulate Ca2+ influx by activating K+ channels. Ca2+ entry can also be supplemented by release of Ca2+ from IP3 receptor-operated Ca2+ channels in the sarcoplasmic reticulum membrane. Ca2+ release from sacroplasmic reticulum can also occur through ryanodine receptors (not shown). IP3 is synthesized by PLCβ in response to agonist binding to G-protein-coupled receptors and coupling through Gα q/11. [Ca2+]i binds to calmodulin and activates myosin light chain kinase, which phosphorylates MLC20 to facilitate cross-bridge formation. Phosphorylation of MLC20 is balanced by the action of MLCP. Dephosphorylation of MLC20 reduces cross-bridge cycling and leads to muscle relaxation. Factors that lead to inhibition of MLCP increase contraction and, in effect, enhance Ca2+ sensitivity of the contractile apparatus. The opposite is true for factors that activate MLCP. A pathway that increases Ca2+ sensitization (and therefore increases contraction) occurs through binding of G-protein-coupled (Gαq/11 or Gα12/13) receptors and regulation of the GDP-GTP exchange factor (Rho-GEF), RhoA and activation of Rho kinase. Rho kinase and protein kinase C can phosphorylate CPI-17 (at T38), a protein that when phosphorylated inhibits the catalytic subunit of MLCP (PPlc; circle with negative sign). Rho kinase can also phosphorylate the regulatory subunit of MLCP (MYPT) at T696 and T853. Phosphorylation of MYPT decreases the activity of MLCP, preserving phosphorylation of MLC20. ZIPK also phosphorylates CPI-17 and MYPT. Cyclic nucleotide-dependent pathways decrease Ca2+ sensitivity. NO, for example, binds to guanylyl cyclase (composed of GCα and GCβ subunits) and generates cGMR cGMP activates cGMP-dependent protein kinase (PKG), which can phosphorylate RhoA and reduce activation of Rho kinase, thus reducing Ca2+ sensitization, or it can phosphorylate telokin (S13), which stimulates MLCP (circle with + sign). Binding of receptors coupled through Gαs activates adenylate cyclase and production of cAMP. PKA can also phosphorylate telokin and increase MLCP activity. Abbreviations; [Ca2+]i, cytoplasmic Ca2+; DAG, diacylglycerol; IP3, inositol 1,4,5-trisphosphate; MLC20, 20kDA light chain of myosin; MLCP, myosin light chain phosphatase; NO, nitric oxide; NSCC, nonselective cation channels; PKA, cAMP-dependent protein kinase; PKG, cGMP-dependent protein kinase; PLCβ, phospholipase Cβ; VDCC, voltage-dependent Ca2+ channels; ZIPK, zipper-interacting protein kinase. Permission obtained Wiley © Sanders, K. M. Neurogastroenterol. Motil. 20 (Suppl. 1), 39–53 (2008).
